pathway: Inositol phosphate metabolism

ModelSEED model template for fungi. Each reaction is followed by the functional roles that bring it into a model.

H2O + Inositol 1,3-bisphosphate <=> Phosphate + Inositol 1-phosphate (rxn02388; conditional)
H2O + Inositol 1-phosphate => Phosphate + L-Inositol (rxn00881; conditional)
  requires: Inositol-1-monophosphatase (EC 3.1.3.25)
ATP + L-Inositol <=> ADP + H+ + Inositol 1-phosphate (rxn00878; conditional)
ATP + Inositol 3,4,5,6-tetrakisphosphate <=> ADP + H+ + Inositol 1,3,4,5,6-pentakisphosphate (rxn02490; conditional)
ADP + H+ + Phytate <=> ATP + Inositol 1,3,4,5,6-pentakisphosphate (rxn03519; conditional)
H2O + Phytate <=> Phosphate + Inositol 1,2,4,5,6-pentakisphosphate (rxn02417; conditional)
ATP + 5-Dehydro-2-deoxy-D-gluconate <=> ADP + H+ + DKHP (rxn03023; conditional)
  requires: 5-dehydro-2-deoxygluconokinase (EC 2.7.1.92)
DKHP <=> Glycerone-phosphate + 3-Oxopropanoate (rxn01176; conditional)
  requires: 5-keto-2-deoxy-D-gluconate-6 phosphate aldolase [form 2] (EC 4.1.2.29) OR 5-keto-2-deoxy-D-gluconate-6 phosphate aldolase (EC 4.1.2.29)
D-glucose-6-phosphate <=> Inositol 3-phosphate (rxn05072; conditional)
H2O + Inositol 3-phosphate => Phosphate + L-Inositol (rxn00883; conditional)
  requires: Inositol-1-monophosphatase (EC 3.1.3.25)
NAD + L-Inositol <=> NADH + H+ + 2-Inosose (rxn00879; conditional)
  requires: Myo-inositol 2-dehydrogenase (EC 1.1.1.18) OR inositol 2-dehydrogenase (EC 1.1.1.18)
2-Inosose => H2O + DKDI (rxn02007; conditional)
  requires: Inosose dehydratase (EC 4.2.1.44)
ATP + 1-Phosphatidyl-1D-myo-inositol 5-phosphate <=> ADP + H+ + Phosphatidylinositol-4,5-bisphosphate (rxn06977; conditional)
  requires: 1-phosphatidylinositol-5-phosphate 4-kinase (EC 2.7.1.149)
H2O + Phosphatidylinositol-4,5-bisphosphate <=> Phosphate + Phosphatidylinositol 4-phosphate (rxn06682; conditional)
ATP + Phosphatidylinositol 4-phosphate <=> ADP + H+ + Phosphatidylinositol-4,5-bisphosphate (rxn06389; conditional)
ATP + Phosphatidylinositol-4,5-bisphosphate <=> ADP + H+ + Phosphatidylinositol-3,4,5-trisphosphate (rxn06721; conditional)
H2O + Phosphatidylinositol-3,4,5-trisphosphate <=> Phosphate + Phosphatidylinositol-4,5-bisphosphate (rxn06716; conditional)
5-Deoxy glucuronic acid <=> DKH (rxn12146; conditional)
  requires: 5-deoxy-glucuronate isomerase (EC 5.3.1.-)
H2O + DKDI => H+ + 5-Deoxy glucuronic acid (rxn12147; conditional)
  requires: Epi-inositol hydrolase (EC 3.7.1.-)
H2O + Inositol 4-phosphate => Phosphate + L-Inositol (rxn00882; conditional)
  requires: Inositol-1-monophosphatase (EC 3.1.3.25)
S-Adenosyl-L-methionine + L-Inositol <=> S-Adenosyl-homocysteine + H+ + 1-O-Methyl-myo-inositol (rxn00884; conditional)
S-Adenosyl-L-methionine + L-Inositol <=> S-Adenosyl-homocysteine + H+ + 3-O-Methyl-myo-inositol (rxn00885; conditional)
H2O + Phytate <=> Phosphate + Inositol 1,2,3,5,6-pentakisphosphate (rxn02418; conditional)
H2O + Inositol 1,4-bisphosphate <=> Phosphate + Inositol 4-phosphate (rxn02434; conditional)
H2O + Ins(1,4,5)P3 <=> Phosphate + Inositol 1,4-bisphosphate (rxn02435; conditional)
H2O + Inositol 1,3,4-trisphosphate <=> Phosphate + Inositol 3,4-bisphosphate (rxn02455; conditional)
H2O + Inositol 3,4-bisphosphate <=> Phosphate + Inositol 3-phosphate (rxn03035; conditional)
ATP + Inositol 1,3,4-trisphosphate <=> ADP + H+ + Inositol 1,3,4,5-tetrakisphosphate (rxn02456; conditional)
H2O + Inositol 1,3,4,5-tetrakisphosphate <=> Phosphate + Inositol 1,3,4-trisphosphate (rxn02458; conditional)
ATP + Inositol 1,3,4-trisphosphate <=> ADP + H+ + Inositol 1,3,4,6-tetrakisphosphate (rxn02457; conditional)
ATP + Inositol 1,3,4,6-tetrakisphosphate <=> ADP + H+ + Inositol 1,3,4,5,6-pentakisphosphate (rxn02489; conditional)
ATP + Inositol 1,4,5,6-tetrakisphosphate <=> ADP + H+ + Inositol 1,3,4,5,6-pentakisphosphate (rxn04041; conditional)
  requires: inositol-polyphosphate multikinase (EC 2.7.1.151)
ATP + Ins(1,4,5)P3 <=> ADP + H+ + Inositol 1,3,4,5-tetrakisphosphate (rxn02460; conditional)
H2O + Inositol 1,3,4,5-tetrakisphosphate <=> Phosphate + Ins(1,4,5)P3 (rxn02461; conditional)
ATP + Ins(1,4,5)P3 <=> ADP + H+ + Inositol 1,4,5,6-tetrakisphosphate (rxn04040; conditional)
  requires: inositol-polyphosphate multikinase (EC 2.7.1.151)
ATP + 1-Phosphatidyl-myo-inositol <=> ADP + H+ + Phosphatidylinositol 4-phosphate (rxn06365; conditional)
  requires: 1-phosphatidylinositol 4-kinase (EC 2.7.1.67)
ATP + Phosphatidylinositol 4-phosphate <=> ADP + H+ + 1-Phosphatidyl-1D-myo-inositol 3,4-bisphosphate (rxn06972; conditional)
H2O + 1-Phosphatidyl-1D-myo-inositol 3,4-bisphosphate <=> Phosphate + 1-Phosphatidyl-1D-myo-inositol 3-phosphate (rxn07230; conditional)
H2O + 1-Phosphatidyl-1D-myo-inositol 3-phosphate <=> Phosphate + 1-Phosphatidyl-myo-inositol (rxn06367; conditional)
ATP + 1-Phosphatidyl-myo-inositol <=> ADP + H+ + 1-Phosphatidyl-1D-myo-inositol 3-phosphate (rxn06366; conditional)
ATP + 1-Phosphatidyl-1D-myo-inositol 3-phosphate <=> ADP + H+ + 1-Phosphatidyl-1D-myo-inositol 3,5-bisphosphate (rxn06976; conditional)
2 ATP + 1-Phosphatidyl-1D-myo-inositol 3-phosphate <=> 2 ADP + 2 H+ + Phosphatidylinositol-3,4,5-trisphosphate (rxn11999; gapfilling)